NMD3 (SGD:S000001213)
Organism: Saccharomyces cerevisiae S288C
Type: Gene Ontology causal activity model

Annotated activities:
- NMD3 has large ribosomal subunit rRNA binding [direct assay: PMID 24240281]
- NMD3 acts in ribosomal large subunit export from nucleus [mutant phenotype: PMID 11086007]
- NMD3 has ribosomal large subunit binding [direct assay: PMID 17347149]
Other statements:
- NMD3 (located in cytosol) [direct assay: PMID 10022925]